Class: enzyme

Ligands:
- Approved drug: acalabrutinib (inhibitor, inhibition; pEC50 6.0; human)
- Approved drug: bosutinib (inhibitor, inhibition; pIC50 9.0; human; PMID 17721511)
- Approved drug: dasatinib (inhibitor, inhibition; pIC50 9.1; human; PMID 15930265)
- Approved drug: ibrutinib (inhibitor, inhibition; pIC50 7.7; human; PMID 26641137)
- Approved drug: tirbanibulin (inhibitor, inhibition; pIC50 4.3; human; PMID 29617135)
- CCT196969 (inhibitor, inhibition; pIC50 7.5; human; PMID 25500121)
- CCT241161 (inhibitor, inhibition; pIC50 8.0; human; PMID 25500121)
- ENMD-2076 (inhibitor, inhibition; pIC50 7.7; human; PMID 19320489)
- GSK-3 inhibitor XIII (inhibitor, inhibition; pKi 7.1; human; PMID 19447622)
- KX2-361 (inhibitor, inhibition; human; PMID 29617135)
- NG-25 (inhibitor, inhibition, non-selective; pIC50 6.9; human; PMID 25075558)
- PD166285 (inhibitor, inhibition; pKi 8.1; human; PMID 9400019)
- PP121 (inhibitor, inhibition; pIC50 7.8; human; PMID 18849971)
- SI306 (inhibitor, inhibition; pKi 6.9; human)
- SU6656 (inhibitor, inhibition; pIC50 7.1; human; PMID 22818848)
- Syk inhibitor III (inhibitor, inhibition; pIC50 4.6; human; PMID 17601492)
- TAK-020 (inhibitor, inhibition; pIC50 6.2; human; PMID 34448571)
- WH-4-023 (inhibitor, inhibition; pIC50 8.2; human; PMID 16884310)
- balamapimod (inhibitor, inhibition; pIC50 6.6; human)
- compound 19a [PMID: 30503936] (inhibitor, inhibition; pIC50 6.6; human; PMID 30503936)
- compound 2 [PMID: 15546730] (inhibitor, inhibition; pIC50 9.0; human; PMID 15546730)
- compound 25 [PMID: 31260299] (inhibitor, inhibition; pIC50 6.0; human; PMID 31260299)
- compound 36 [PMID: 21958547] (inhibitor, inhibition; pIC50 6.5; human; PMID 21958547)
- compound 8h [PMID: 22765894] (inhibitor, inhibition; pIC50 7.5; human; PMID 22765894)
- dorsomorphin (inhibitor, inhibition; pIC50 8.7; human; PMID 20932747)
- eCF506 (inhibitor, inhibition, family selective; pIC50 9.3; human; PMID 27115835)
- elzovantinib (inhibitor, inhibition; pIC50 9.9; human)
- nefextinib (inhibitor, inhibition; pIC50 8.2; human)
- saracatinib (inhibitor, inhibition; pIC50 8.6; human; PMID 17064066)

Target: SRC proto-oncogene, non-receptor tyrosine kinase
Family: Src family
Genes: human SRC; mouse Src; rat Src